Compound: Pentane-2,4-dione
KEGG compound C15499
Also called: Acetylacetone; 2,4-Dioxopentane

[Properties]
- Formula: C5H8O2
- Exact mass: 100.0524
- Mol weight: 100.12

[Reactions]
- Pentane-2,4-dione + Oxygen <=> Acetate + Methylglyoxal (R07183, EC 1.13.11.50)

[Classification]
- Lipids > FA  Fatty acyls > FA12 Oxygenated hydrocarbons

[Cross-references]
- CAS: 123-54-6
- PubChem: 17396491
- LIPIDMAPS: LMFA12000075
- PDB-CCD: P2D[PDBj]
- NIKKAJI: J2.499F
